Zidovudine
organism not stated, Comparative Toxicogenomics Database, MeSH D015215

Interactions in context:
- ABCC4 protein results in increased export of Zidovudine (PMID 15456083)
- ABCC5 protein results in increased export of Zidovudine (PMID 15456083)
